EC 1.11.1.13: manganese peroxidase (BRENDA) (part 7 of 10)
Reaction: 2 Mn(II) + 2 H+ + H2O2 = 2 Mn(III) + 2 H2O

Protein in Schizophyllum sp.: studied in [Cheng 2007]
Substrates and products in Schizophyllum sp.: 2,2'-azino-bis(3-ethyl-benzothiazoline-6-sulfonic acid) + H2O2 -> ? [Cheng 2007]; 2,6-dimethoxyphenol + H2O2 -> ? [Cheng 2007]; guaiacol + H2O2 -> ? [Cheng 2007]; Mn2+ + H+ + H2O2 -> Mn3+ + H2O [Cheng 2007]; the enzyme efficiently decolorized azo dyes such as Congo Red, Orange G and Orange IV [Cheng 2007]
Inhibitors (-) in Schizophyllum sp.: Ag+ [Cheng 2007]; EDTA (partial inhibition) [Cheng 2007]; Fe2+ (no significant effect at 0.1 mM, inhibition at 1.0 mM concentration) [Cheng 2007]; Fe3+ (no significant effect at 0.1 mM, inhibition at 1.0 mM concentration) [Cheng 2007]; Na+ (no significant effect at 1.0 mM, inhibition at 10 mM concentration) [Cheng 2007]; NaN3 (partial inhibition) [Cheng 2007]; SDS (partial inhibition) [Cheng 2007]; Thiourea (partial inhibition) [Cheng 2007]
KM in Schizophyllum sp.: 0.0067 mM for H2O2 (30°C, pH 4.5) [Cheng 2007]; 0.0131 mM for guaiacol (30°C, pH 4.5) [Cheng 2007]; 0.0352 mM for Mn2+ (30°C, pH 4.5) [Cheng 2007]; 0.0478 mM for 2,2'-azino-bis(3-ethyl-benzothiazoline-6-sulfonic acid) (30°C, pH 4.5) [Cheng 2007]; 0.1229 mM for 2,6-dimethoxyphenol (30°C, pH 4.5) [Cheng 2007]
kcat in Schizophyllum sp.: 17.3 s-1 for guaiacol (30°C, pH 4.5) [Cheng 2007]; 69 s-1 for 2,6-dimethoxyphenol (30°C, pH 4.5) [Cheng 2007]; 87.1 s-1 for 2,2'-azino-bis(3-ethyl-benzothiazoline-6-sulfonic acid) (30°C, pH 4.5) [Cheng 2007]; 373 s-1 for H2O2 (30°C, pH 4.5) [Cheng 2007]; 479.7 s-1 for Mn2+ (30°C, pH 4.5) [Cheng 2007]
Localisation in Schizophyllum sp.: extracellular [Cheng 2007]
Source tissue in Schizophyllum sp.: culture filtrate [Cheng 2007]
Post-translational modification in Schizophyllum sp.: glycoprotein (18% carbohydrate) [Cheng 2007]
Subunits in Schizophyllum sp.: x * 48700, SDS-PAGE [Cheng 2007]
Molecular weight in Schizophyllum sp.: 48700 Da (x * 48700, SDS-PAGE) [Cheng 2007]
pH optimum in Schizophyllum sp.: 6.8 (oxidation of 2,6-dimethoxyphenol) [Cheng 2007]
Temperature optimum in Schizophyllum sp.: 35 °C (oxidation of 2,6-dimethoxyphenol) [Cheng 2007]
pI in Schizophyllum sp.: 3.6 (isoelectric focusing) [Cheng 2007]
pH stability in Schizophyllum sp.: 4 (half-life: 19 h) [Cheng 2007]; 5 (half-life: 23 h) [Cheng 2007]; 6 (half-life: 15 h) [Cheng 2007]; 7 (half-life: 9 h) [Cheng 2007]
Thermal stability in Schizophyllum sp.: 4 °C (stable for more than 1 months) [Cheng 2007]; 25 °C (half-life: 24 h) [Cheng 2007]; 30 °C (half-life: 13 h) [Cheng 2007]; 35 °C (half-life: 6 h) [Cheng 2007]; 40 °C (half-life: 1 h) [Cheng 2007]

Protein in Bjerkandera sp.: 2 isoenzymes: BOS1 and BOS2 [Palma 2000]; studied in [Hofrichter 2002, Feijoo 2008]
Substrates and products in Bjerkandera sp.: 2,6-dimethoxyphenol + H2O2 <=> coerulignone + H2O [Palma 2000]; 2,6-dimethoxyphenol + Mn2+ + H2O2 <=> coerulignone + Mn3+ + H2O [Palma 2000]; Mn2+ + H+ + H2O2 -> Mn3+ + H2O (product: Mn3+ oxidizes 2,6-dimethoxyphenol) [Palma 2000]; Mn-mediated and Mn-independent activity on phenolic and non-phenolic aromatic substrates [Palma 2000]; Mn2+-independent peroxidase activity on 2,6-dimethoxyphenol and veratryl alcohol [Palma 2000]; veratryl alcohol + H2O2 + H+ <=> ? [Palma 2000]; Mn2+ + H+ + H2O2 -> Mn3+ + H2O [Hofrichter 2002]; MnP oxidizes phenolic and nonphenolic aromatic compounds, e.g. phenol red and veratryl alcohol [Hofrichter 2002]
KM in Bjerkandera sp.: 0.0031 mM for H2O2 (0.1 mM Mn2+, BOS1) [Palma 2000]; 0.0047 mM for H2O2 (0.1 mM Mn2+, BOS2) [Palma 2000]; 0.011 mM for 2,6-dimethoxyphenol (Mn2+-dependent activity, BOS2) [Palma 2000]; 0.011 mM for 2,6-dimethoxyphenol (isoform BOS2, at pH 5.0 and 30°C) [Palma 2000]; 0.0165 mM for Mn2+ (BOS1) [Palma 2000]; 0.0195 mM for 2,6-dimethoxyphenol (Mn2+-dependent activity, BOS1) [Palma 2000]; 0.0195 mM for 2,6-dimethoxyphenol (isoform BOS1, at pH 5.0 and 30°C) [Palma 2000]; 0.0254 mM for Mn2+ (BOS2) [Palma 2000]; 0.106 mM for 2,6-dimethoxyphenol (Mn2+-independent activity, BOS2) [Palma 2000]; 0.106 mM for 2,6-dimethoxyphenol (isoform BOS2, at pH 5.0 and 30°C) [Palma 2000]; 0.121 mM for 2,6-dimethoxyphenol (Mn2+-independent activity, BOS1) [Palma 2000]; 0.121 mM for 2,6-dimethoxyphenol (isoform BOS1, at pH 5.0 and 30°C) [Palma 2000]; 3.2 mM for veratryl alcohol (BOS1) [Palma 2000]; 3.2 mM for veratryl alcohol (isoform BOS1, at pH 5.0 and 30°C) [Palma 2000]; 5.33 mM for veratryl alcohol (BOS2) [Palma 2000]; 5.33 mM for veratryl alcohol (isoform BOS2, at pH 5.0 and 30°C) [Palma 2000]
Post-translational modification in Bjerkandera sp.: glycoprotein (2 isoenzymes differ in glycosylation degree, anthrone analysis: 5-7% total carbohydrate, SDS-PAGE after Endo-H treatment: 4.5% N-linked carbohydrate content in BOS1 and 2.3% in BOS2) [Palma 2000]; glycoprotein [Hofrichter 2002]
Subunits in Bjerkandera sp.: monomer (1 * 45000, BOS1, 1 * 44000, BOS2, SDS-PAGE) [Palma 2000]
Molecular weight in Bjerkandera sp.: 40000 Da (around 40 kDa, gel filtration) [Palma 2000]; 44000 Da (1 * 45000, BOS1, 1 * 44000, BOS2, SDS-PAGE) [Palma 2000]; 45000 Da (1 * 45000, BOS1, 1 * 44000, BOS2, SDS-PAGE) [Palma 2000]; 40000 Da [Hofrichter 2002]; 44000-45000 Da [Hofrichter 2002]
pH optimum in Bjerkandera sp.: BOS1: pI 3.45, BOS2: pI 3.4 [Palma 2000]
Purification in Bjerkandera sp.: 2 isoenzymes: BOS1 and BOS2 [Palma 2000]
Application in Bjerkandera sp.: paper production (bleaching of paper pulp) [Palma 2000]; paper production (manganese peroxidase produced by the white-rot fungus Bjerkandera sp. strain BOS55 is used for lignin oxidation and bleaching of eucalyptus oxygen delignified kraft pulp) [Feijoo 2008]

Protein in Stropharia coronilla: 3 isoenzymes: Mn2+-inducible MnP1 and MnP3, partly constitutive MnP2 [Steffen 2002]; studied in [Hofrichter 2002, Steffen 2003]
Natural substrates and products in Stropharia coronilla: Mn2+ + H+ + H2O2 -> Mn3+ + H2O (important component of lignin degradation system) [Steffen 2002, Hofrichter 2002]; benzo[a]pyrene + ? -> ? (key enzyme in degradation of benzo[a]pyrene and other polycyclic aromatic hydrocarbons) [Steffen 2003]
Substrates and products in Stropharia coronilla: Mn2+ + H+ + H2O2 -> Mn3+ + H2O [Steffen 2002, Hofrichter 2002]; 2-bromonaphthalene + ? -> ? (oxidation in presence of Tween 80) [Steffen 2003]; acenaphthene + ? -> ? (oxidation in presence of Tween 80) [Steffen 2003]; acenaphthylene + ? -> ? (oxidation in presence of Tween 80) [Steffen 2003]; anthracene + ? -> ? (oxidation in presence of Tween 80) [Steffen 2003]; benzo[a]anthracene + ? -> ? (oxidation in presence of Tween 80) [Steffen 2003]; benzo[a]pyrene + ? -> benzo[a]pyrene-1,6-quinone + ? (oxidation in presence of Tween 80) [Steffen 2003]; benzo[b]fluoroanthrene + ? -> ? (oxidation in presence of Tween 80) [Steffen 2003]; benzo[g,h,i]perylene + H2O -> ? (oxidation in presence of Tween 80) [Steffen 2003]; chrysene + ? -> ? (oxidation in presence of Tween 80) [Steffen 2003]; dibenzo[a,h]anthracene + ? -> ? (oxidation in presence of Tween 80) [Steffen 2003]; fluoranthene + ? -> ? (oxidation in presence of Tween 80) [Steffen 2003]; fluorene + ? -> ? (oxidation in presence of Tween 80) [Steffen 2003]; indeno[1,2,3-c,d]pyrene + ? -> ? (oxidation in presence of Tween 80) [Steffen 2003]; naphthalene + ? -> ? (oxidation in presence of Tween 80) [Steffen 2003]; pyrene + ? -> ? (oxidation in presence of Tween 80) [Steffen 2003]
Metals and ions in Stropharia coronilla: MnP is induced by Mn2+ [Steffen 2002]; Mn2+ (0.2 mM stimulates conversion of benzo[a]pyrene) [Steffen 2003]
Activators (+) in Stropharia coronilla: Tween 80 (enhances oxidation of benzo[a]pyrene and other polycyclic aromatic hydrocarbons) [Steffen 2003]
KM in Stropharia coronilla: 0.002 mM for H2O2 (0.1 mM Mn2+, MnP1) [Steffen 2002]; 0.012 mM for Mn2+ (0.1 mM H2O2, MnP1) [Steffen 2002]
Specific activity in Stropharia coronilla: 692 µmol/min/mg [Steffen 2002]
Localisation in Stropharia coronilla: extracellular [Steffen 2002, Hofrichter 2002]
Subunits in Stropharia coronilla: x * 41000, MnP1 and MnP2, x * 43000, MnP3, SDS-PAGE [Steffen 2002]
Molecular weight in Stropharia coronilla: 41000 Da (x * 41000, MnP1 and MnP2, x * 43000, MnP3, SDS-PAGE) [Steffen 2002]; 43000 Da (x * 41000, MnP1 and MnP2, x * 43000, MnP3, SDS-PAGE) [Steffen 2002]; 40000-43000 Da [Hofrichter 2002]
pH optimum in Stropharia coronilla: MnP1: pI 6.3-7.1, MnP2: 3.5-3.7, MnP3: 5.1 [Steffen 2002]
Temperature optimum in Stropharia coronilla: 25 °C (assay at) [Steffen 2002]
Purification in Stropharia coronilla: partial purification, MnP2 and MnP3 are not separated [Steffen 2002]
Names used in Stropharia coronilla: MnP 1 [Steffen 2003]

Protein in Klebsiella pneumoniae: studied in [Gaur 2018, Kumar 2018]
Natural substrates and products in Klebsiella pneumoniae: 2 Mn(II) + 2 H+ + H2O2 -> 2 Mn(III) + 2 H2O [Gaur 2018, Kumar 2018]
Substrates and products in Klebsiella pneumoniae: phenol red + H2O2 -> ? [Gaur 2018]
Cofactors in Klebsiella pneumoniae: heme [Gaur 2018, Kumar 2018]
Inhibitors (-) in Klebsiella pneumoniae: EDTA (at higher concentration) [Gaur 2018]; L-cysteine [Gaur 2018]; SDS [Gaur 2018]; Sodium azide [Gaur 2018]; sodium sulfite [Gaur 2018]
KM in Klebsiella pneumoniae: 0.173 mM for Mn(II) (strain NITW715076_2, pH 5.0, 50°C) [Gaur 2018]; 0.197 mM for Mn(II) (strain NITW715076, pH 5.0, 60°C) [Gaur 2018]; 0.904 mM for Mn(II) (strain NITW715076_1, pH 5.0, 70°C) [Gaur 2018]
Specific activity in Klebsiella pneumoniae: maximum MnP activity for strain NITW715076_2 is 92.77 U/ml at 50°C. For strains NITW715076_1 and NITW715076, the MnP activity is 145.65 U/ml1 at 70°C and 107.24 U/ml1 at 60°C, respectively [Gaur 2018]; 84.08 µmol/min/mg (purified enzyme from strain NITW715076_2, pH 5.0, 60°C) [Gaur 2018]; 101.85 µmol/min/mg (purified enzyme from strain NITW715076_1, pH 5.0, 60°C) [Gaur 2018]; 241.18 µmol/min/mg (purified enzyme from strain NITW715076, pH 5.0, 60°C) [Gaur 2018]
Function in Klebsiella pneumoniae: physiological function (enzyme MnP generates Mn3+ (act as a diffusible charge transfer mediators) which can oxidize a large amount of phenolic substrates such as simple phenols, amines, dyes as well as phenolic lignin model compounds. In contrast to laccase, MnP is not capable of oxidizing the more recalcitrant nonphenolic compounds) [Gaur 2018]; evolution (DNA sequence comparisons and phylogenetic analysis and tree) [Kumar 2018]; GS-MS analysis of organic compounds and products in the ethyl acetate extracted untreated and bacterially-treated sucrose glutamic acid-Maillard reaction products (SGA-MRPs) solution, overview [Kumar 2018]; physiological function (a potential aerobic bacterial consortium is identified consisting of Klebsiella pneumoniae (KU726953), Salmonella enterica (KU726954), Enterobacter aerogenes (KU726955), Enterobacter cloaceae (KU726957) that show optimum production of maganese peroxidase (MnP) and laccase at 120 and 144 h of growth, respectively. The bacterial consortium causes decolourisation of Maillard reactions products (MRPs) up to 70% in presence of glucose (1%), peptone (0.1%) at optimum pH (8.1), temperature (37°C) and shaking speed (180 rpm) within 192 h of incubation, method optimization and evaluation, overview. The reduction of colour of sucrose glutamic acid-Maillard reaction products (SGA-MRPs) correlates with shifting of absorption peaks in UV-Vis spectrophotometry analysis. Further, the changing of functional group in FT-IR data shows appearance of new peaks and GC-MS analysis of degraded sample revealed the depolymerisation of complex MRPs. Maillard reactions products (MRPs) are a major colorant of distillery effluent. They are a major source of environmental pollution due to their complex structures and recalcitrant nature. The toxicity evaluation using seed of Phaseolus mungo L. reveals a reduction of toxicity of MRPs after bacterial treatment) [Kumar 2018]
Source tissue in Klebsiella pneumoniae: the optimum temperatures for MnP production from NITW715076_2, NITW715076_1 and NITW715076 isolates are 50°C, 70°C, and 60°C, respectively. Fermentation is carried out using hydrolysate obtained after pre-treatment. The hydrolysate is mixed with 3 ml of pure MnP and 0.1% w/v Saccharomyces cerevisiae for 384 h at 35°C. The optimized conditions achieved for enzyme production are pH 6.5, temperature 35°C, agitation speed 130 rpm, carbon source sucrose (1%), nitrogen source yeast extract (0.5%) and inoculum volume 4 ml/100 ml [Gaur 2018]
Variants in Klebsiella pneumoniae: MnP production from NITW715076_2, NITW715076_1, and NITW715076 isolates [Gaur 2018]
Subunits in Klebsiella pneumoniae: x * 48000, SDS-PAGE [Gaur 2018]
pH optimum in Klebsiella pneumoniae: 5 [Gaur 2018]; 7 (assay at) [Kumar 2018]
pH range in Klebsiella pneumoniae: 3-8 (activity range, profile overview) [Gaur 2018]
Temperature optimum in Klebsiella pneumoniae: 50-70 °C (maximum MnP activity for strain NITW715076_2 is observed at 50°C, for strains NITW715076_1 and NITW715076 at 70°C and 60°C, respectively) [Gaur 2018]; 37 °C (assay at) [Kumar 2018]
Temperature range in Klebsiella pneumoniae: 30-70 °C (activity range, profile overview) [Gaur 2018]
pH stability in Klebsiella pneumoniae: 3-5 (stable up to, loss of 45-50% activity above) [Gaur 2018]
Purification in Klebsiella pneumoniae: native enzyme 2.73fold from strain NITW715076, 1.6fold from strain NITW715076_1, and 2.85fold from strain NITW715076_2, by ammonium sulfate fractionation, dialysis, and anion exchange chromatography [Gaur 2018]
Application in Klebsiella pneumoniae: biofuel production (bioethanol production, the enzymes laccase and manganese peroxidase from Klebsiella pneumoniae are employed for ethanol production from rice and wheat bran biomass which shows 39.29% improved production compared to control, evaluation) [Gaur 2018]; synthesis (the enzymes laccase and manganese peroxidase from Klebsiella pneumoniae are employed for ethanol production from rice and wheat bran biomass which shows 39.29% improved production compared to control, evaluation) [Gaur 2018]
Names used in Klebsiella pneumoniae: MnP [Gaur 2018, Kumar 2018]

Protein in Phanerodontia chrysosporium OGC101: studied in [Wariishi 1992, Tuor 1992, Harris 1991, Wariishi 1989b, Gold 1988, Gelpke 2000, Kishi 1997, Youngs 2000]
Natural substrates and products in Phanerodontia chrysosporium OGC101: Mn2+ + H+ + H2O2 -> Mn3+ + H2O (important component of lignin degradation system; product: Mn3+ is produced under lignolytic conditions) [Wariishi 1989b]
Substrates and products in Phanerodontia chrysosporium OGC101: Mn2+ + H+ + H2O2 => Mn3+ + H2O (each catalytic cycle step is irreversible; product: alpha-hydroxy acids, e.g. lactate, facilitate the dissociation of Mn3+ from enzyme) [Wariishi 1992]; Mn2+ + H+ + H2O2 => Mn3+ + H2O (each catalytic cycle step is irreversible; product: Mn3+ oxidizes phenolic lignin model compounds) [Wariishi 1992]; catalytic cycle with oxidized intermediates MnP compound I and II [Wariishi 1992, Gelpke 2000, Kishi 1997, Youngs 2000]; large substrates have no ready access to the catalytic center [Wariishi 1992]; enzyme oxidizes 2,6-dimethoxyphenol [Wariishi 1992]; Mn2+ + H+ + H2O2 -> Mn3+ + H2O (completion of MnP catalytic cycle requires Mn2+; product: freely diffusible, enzyme-generated Mn(III)-organic-acid complex oxidizes phenolic substrates) [Tuor 1992]; Mn2+ + H+ + H2O2 -> Mn3+ + H2O (completion of MnP catalytic cycle requires Mn2+; product: Mn3+ oxidizes phenolic lignin model compounds) [Tuor 1992]; Mn2+ + H+ + H2O2 -> Mn3+ + H2O (completion of MnP catalytic cycle requires Mn2+; product: Mn3+ oxidizes vanillyl alcohol) [Tuor 1992]; Mn2+ + H+ + H2O2 -> Mn3+ + H2O (completion of MnP catalytic cycle requires Mn2+; product: chelation of Mn3+ by organic acids stabilizes Mn3+ at a high redox potential) [Tuor 1992]; presence of proximal and distal histidines at the active center [Tuor 1992]; Mn2+ + H+ + H2O2 -> Mn3+ + H2O (completion of MnP catalytic cycle requires Mn2+; product: Mn3+ oxidizes guaiacol) [Harris 1991]; Mn2+ + H+ + H2O2 -> Mn3+ + H2O (Mn2+ binds to a common site close to the delta-meso-carbon without blocking the approach of small molecules to the heme edge; product: Mn3+ oxidizes guaiacol) [Harris 1991]; enzyme oxidizes 2,2-azino-di-3-ethylbenzothiazoline-6-sulfonate [Harris 1991, Gold 1988]; catalytic cycle: MnP is oxidized by H2O2 to compound I, Mn2+, ferrocyanide or phenols reduce compound I to compound II, which is reduced to the ferric state by Mn2+ or ferrocyanide, but not by phenols, Mn2+ completes the cycle, substrates are oxidized via delta-meso heme edge of the enzyme, model of the active site [Harris 1991]; enzyme oxidizes ferrocyanide [Harris 1991, Gelpke 2000, Kishi 1997]; Mn2+ + H+ + H2O2 -> Mn3+ + H2O (product: Mn3+ oxidizes phenolic lignin model compounds) [Wariishi 1989b]; Mn2+ + H+ + H2O2 -> Mn3+ + H2O (product: in presence of Mn2+, H2O2 and glutathione MnP oxidizes by Mn3+ nonphenolic beta-aryl ether lignin model compounds, veratryl alcohol, anisyl alcohol, benzyl alcohol and thiols to thiyl radicals which abstracts a hydrogen from the substrate forming a benzylic radical, mechanism, glutathione can be replaced by dithiothreitol, dithioerythritol or cysteine) [Wariishi 1989b]
Substrates and products in Phanerodontia chrysosporium OGC101: Mn2+ + H+ + H2O2 -> Mn3+ + H2O (product: Mn3+ acts as obligatory redox coupler, oxidizing various phenols, dyes and amines) [Wariishi 1989b]; enzyme oxidizes a variety of organic compounds in presence, but not in absence of Mn2+ [Gold 1988]; in absence of H2O2 the enzyme oxidizes Mn-dependently NADH to NAD+, generating H2O2 for oxidizing other substrates [Gold 1988]; in absence of H2O2 the enzyme oxidizes Mn-dependently NADPH+ to NADP+ [Gold 1988]; no other metal can substitute Mn2+ [Gold 1988]; Mn2+ + H+ + H2O2 -> Mn3+ + H2O (unique binding and oxidation site for Mn2+, single Mn atom is hexacoordinate, with two water ligands and four carboxylate ligands from heme propionate 6 and amino acids Glu-35, Glu-39 and Asp-179; product: freely diffusible, enzyme-generated Mn(III)-organic-acid complex oxidizes phenolic substrates) [Gelpke 2000]; structural properties [Gelpke 2000]; enzyme oxidizes bromide [Gelpke 2000]; ferrocyanide + H+ + H2O2 <=> ferricyanide + H2O [Kishi 1997]; Mn2+ + H+ + H2O2 -> Mn3+ + H2O (unique binding and oxidation site for Mn2+, single Mn atom is hexacoordinate, with two water ligands and four carboxylate ligands from heme propionate 6 and amino acids Glu-35, Glu-39 and Asp-179; product: Mn3+ oxidizes lignin) [Kishi 1997, Youngs 2000]; Mn2+ + H+ + H2O2 -> Mn3+ + H2O (unique binding and oxidation site for Mn2+, single Mn atom is hexacoordinate, with two water ligands and four carboxylate ligands from heme propionate 6 and amino acids Glu-35, Glu-39 and Asp-179; product: Mn3+ oxidizes phenolic lignin model compounds) [Youngs 2000]; Mn2+ + H+ + H2O2 -> Mn3+ + H2O (unique binding and oxidation site for Mn2+, single Mn atom is hexacoordinate, with two water ligands and four carboxylate ligands from heme propionate 6 and amino acids Glu-35, Glu-39 and Asp-179; product: Mn3+ oxidizes a variety of phenols) [Youngs 2000]; Mn2+-independent oxidation of small phenolic compounds, such as guaiacol and dimethoxyphenol, rates are greatly reduced compared with the Mn-mediated reaction [Youngs 2000]

Protein in Agrocybe praecox: 2 isoenzymes [Steffen 2002]; studied in [Hofrichter 2002]; mnp1 (G4WG41) [Chowdhary 2019]
Natural substrates and products in Agrocybe praecox: Mn2+ + H+ + H2O2 -> Mn3+ + H2O (important component of lignin degradation system) [Steffen 2002, Hofrichter 2002]; 2 Mn(II) + 2 H+ + H2O2 -> 2 Mn(III) + 2 H2O [Chowdhary 2019]
Substrates and products in Agrocybe praecox: 2,2'-azino-bis(3-ethylbenzthiazole-6-sulfonic acid) + H2O2 + H+ <=> ? [Steffen 2002]; Mn2+ + H+ + H2O2 -> Mn3+ + H2O [Steffen 2002, Hofrichter 2002]; in absence of Mn2+ the enzyme oxidizes 2,2-azino-di-3-ethylbenzothiazoline-6-sulfonate [Steffen 2002]
Cofactors in Agrocybe praecox: heme [Chowdhary 2019]
Metals and ions in Agrocybe praecox: MnP is induced by Mn2+ [Steffen 2002]
KM in Agrocybe praecox: 0.002 mM for H2O2 (0.1 mM Mn2+, MnP1) [Steffen 2002]; 0.017 mM for Mn2+ (0.1 mM H2O2, MnP1) [Steffen 2002]; 0.667 mM for 2,2'-azino-bis(3-ethylbenzthiazole-6-sulfonic acid) (0.1 mM H2O2, Mn2+-independent activity, MnP1) [Steffen 2002]
Specific activity in Agrocybe praecox: 128 µmol/min/mg [Steffen 2002]
Function in Agrocybe praecox: physiological function (manganese peroxidase is a key contributor in the microbial ligninolytic system. It mainly oxidizes Mn2+ ions that remain present in wood and soils, into more reactive Mn3+ form, stabilized by fungal chelators like oxalic acids. Mn3+ acts as a diffusible redox intermediate, a low molecular weight compound, which breaks phenolic lignin and produces free radicals that have a tendency to disintegrate involuntarily) [Chowdhary 2019]
Localisation in Agrocybe praecox: extracellular [Steffen 2002, Hofrichter 2002]
Source tissue in Agrocybe praecox: culture condition (grown on bark mulch and wood chips) [Chowdhary 2019]
Subunits in Agrocybe praecox: x * 42000, SDS-PAGE [Steffen 2002, Chowdhary 2019]
Molecular weight in Agrocybe praecox: 42000 Da (x * 42000, SDS-PAGE) [Steffen 2002]; 41000-42000 Da [Hofrichter 2002]
pH optimum in Agrocybe praecox: 2 isoenzymes: pI 6.3-7.0 [Steffen 2002]; 4.5 [Chowdhary 2019]
Temperature optimum in Agrocybe praecox: 25 °C (assay at) [Steffen 2002]
pH stability in Agrocybe praecox: 7 (stable at) [Chowdhary 2019]
Purification in Agrocybe praecox: partial purification [Steffen 2002]
Application in Agrocybe praecox: biofuel production (microbial MnPs can convert lignin into biomass so that the sugar can be converted into biofuels) [Chowdhary 2019]; environmental protection (manganese peroxidases have a potential for degradation of many xenobiotic compounds and produce polymeric products formulated them into valuable tools for bioremediation purposes) [Chowdhary 2019]; maganese peroxidase (MnP) has a great application potential and ample opportunities in diverse area, such as alcohol, pulp and paper, biofuel, agriculture, cosmetic, textile, and food industries, detailed overview [Chowdhary 2019]
Names used in Agrocybe praecox: Mn2+:H2O2 oxidoreductase [Chowdhary 2019]; MnP [Chowdhary 2019]; mnp1 [Chowdhary 2019]

Protein in Schizophyllum commune: studied in [Asgher 2013, Chowdhary 2019]
Natural substrates and products in Schizophyllum commune: 2 Mn(II) + 2 H+ + H2O2 -> 2 Mn(III) + 2 H2O [Chowdhary 2019]
Substrates and products in Schizophyllum commune: 2 Mn2+ + 2 H+ + H2O2 -> 2 Mn3+ + 2 H2O [Asgher 2013]
Cofactors in Schizophyllum commune: heme [Chowdhary 2019]
Metals and ions in Schizophyllum commune: Cu2+ (1-4 mM, about 20% stimulation) [Asgher 2013]; Mn2+ (1-4 mM, about 20% stimulation) [Asgher 2013]
Inhibitors (-) in Schizophyllum commune: 2-mercaptoethanol (5 mM, about 60% inhibition) [Asgher 2013]; AgNO3 (5 mM, about 60% inhibition) [Asgher 2013]; CaCl2 (5 mM, about 20% inhibition) [Asgher 2013]; EDTA (5 mM, about 40% inhibition) [Asgher 2013]; Pb(NO3)2 (5 mM, about 80% inhibition) [Asgher 2013]; tetramethylethylenediamine (5 mM, about 50% inhibition) [Asgher 2013]
KM in Schizophyllum commune: 0.4 mM for Mn2+ (pH 5.0, 25°C) [Asgher 2013]
Specific activity in Schizophyllum commune: 506 µmol/min/mg (pH 5.0, 25°C) [Asgher 2013]
Function in Schizophyllum commune: physiological function (manganese peroxidase is a key contributor in the microbial ligninolytic system. It mainly oxidizes Mn2+ ions that remain present in wood and soils, into more reactive Mn3+ form, stabilized by fungal chelators like oxalic acids. Mn3+ acts as a diffusible redox intermediate, a low molecular weight compound, which breaks phenolic lignin and produces free radicals that have a tendency to disintegrate involuntarily) [Chowdhary 2019]
Source tissue in Schizophyllum commune: culture condition (grown on banana waste) [Chowdhary 2019]
Subunits in Schizophyllum commune: x * 40000, SDS-PAGE [Asgher 2013]
Molecular weight in Schizophyllum commune: 40000 Da (x * 40000, SDS-PAGE) [Asgher 2013]
pH optimum in Schizophyllum commune: 5 [Asgher 2013]; 4.5 [Chowdhary 2019]
Temperature optimum in Schizophyllum commune: 60 °C [Asgher 2013]; 35 °C [Chowdhary 2019]
Thermal stability in Schizophyllum commune: 50 °C (stable up to) [Asgher 2013]; 60 °C (2 h, 45% loss of activity) [Asgher 2013]
Application in Schizophyllum commune: biofuel production (microbial MnPs can convert lignin into biomass so that the sugar can be converted into biofuels) [Chowdhary 2019]; environmental protection (manganese peroxidases have a potential for degradation of many xenobiotic compounds and produce polymeric products formulated them into valuable tools for bioremediation purposes) [Chowdhary 2019]; maganese peroxidase (MnP) has a great application potential and ample opportunities in diverse area, such as alcohol, pulp and paper, biofuel, agriculture, cosmetic, textile, and food industries, detailed overview [Chowdhary 2019]
Names used in Schizophyllum commune: Mn2+:H2O2 oxidoreductase [Chowdhary 2019]; MnP [Chowdhary 2019]

Protein in Phlebia sp. MG-60: A0A068PC52, A0A068PCH3, mnp1 (B1B554) (A0A068PC52: MG-60 TUFC40001, isolated from a mangrove forest, three manganese peroxidase (MGMnP) isozymes: MGMnP1, MGMnP2, and MGMnP3; A0A068PCH3: MG-60 TUFC40001, isolated from a mangrove forest, three manganese peroxidase (MGMnP) isozymes: MGMnP1, MGMnP2, and MGMnP3; mnp1 (B1B554): MG-60 TUFC40001, isolated from a mangrove forest, three manganese peroxidase (MGMnP) isozymes: MGMnP1, MGMnP2, and MGMnP3) [Kamei 2021]
Natural substrates and products in Phlebia sp. MG-60: 2 Mn(II) + 2 H+ + H2O2 -> 2 Mn(III) + 2 H2O [Kamei 2021]
Substrates and products in Phlebia sp. MG-60: 2,6-dimethoxyphenol + 2 H+ + H2O2 -> coerulignone + 2 H2O (MnP activity is determined spectrophotometrically by measuring the oxidation of 2,6-dimethoxyphenol to coerulignone (epsilon = 49.6 mM/cm) in 50 mM malonate buffer (pH 4.5) containing 1.0 mM MnSO4, 1.0 mM 2,6-dimethoxyphenol, and 0.2 mM H2O2 at 469 nm, 37°C) [Kamei 2021]
Cofactors in Phlebia sp. MG-60: heme [Kamei 2021]
Metals and ions in Phlebia sp. MG-60: NaCl (high concentration of NaCl (over 200 mM to 1200 mM) can enhance the activity of isozyme MGMnP1) [Kamei 2021]
Function in Phlebia sp. MG-60: evolution (MGMnPs may have evolved to adapt to chloride-rich environments, e.g. mangrove forests) [Kamei 2021]
Source tissue in Phlebia sp. MG-60: mycelium (this fungus expresses three kinds of manganese peroxidase (MGMnP) isozymes, MGMnP1, MGMnP2, and MGMnP3 in low nitrogen medium (LNM) or LNM containing NaCl, but hardly produces native MnP in a high-nitrogen medium (HNM)) [Kamei 2021]
Subunits in Phlebia sp. MG-60: x * 45000, isozyme MGMnP1, SDS-PAGE [Kamei 2021]; x * 47000, isozyme MGMnP3, SDS-PAGE [Kamei 2021]; x * 50000, isozyme MGMnP2, SDS-PAGE [Kamei 2021]; products of the MnP isozyme genes MGmnp1, MGmnp2, and MGmnp3 are identified by peptide mass fingerprinting analysis as the MnP isozymes at 45, 50, and 47 kDa respectively [Kamei 2021]
pH optimum in Phlebia sp. MG-60: 4.5 (assay at) [Kamei 2021]
Temperature optimum in Phlebia sp. MG-60: 37 °C (assay at) [Kamei 2021]
Thermal stability in Phlebia sp. MG-60: isozyme MGMnP1 shows relatively high thermotolerance compared with the other isozymes [Kamei 2021]; isozyme MGMnP3 shows relatively low thermotolerance compared with isozyme MGMnP1 [Kamei 2021]; 40-60 °C (stable up to 40°C, while activity decreases above. MGMnP1 keeps half of its activity at 60°C after 1 h) [Kamei 2021]; 40-60 °C (stable up to 40°C, while activity decreases rapidly above for MGMnP3 after 1 h incubation, inactivation at 50°C) [Kamei 2021]; 45-50 °C (purified isozyme MGMnP2 is stable up to 45°C while the activity decreases around 50°C and disappears completely at 60°C after 1 h) [Kamei 2021]
Cloning in Phlebia sp. MG-60: gene MGmnp1, DNA and amino acid sequence determination and analysis, recombinant expression of extracellular isozyme MGmnp1 in Phlebia sp. strain MG-60 [Kamei 2021]; gene MGmnp2, DNA and amino acid sequence determination and analysis [Kamei 2021]; gene MGmnp3, DNA and amino acid sequence determination and analysis, recombinant expression of extracellular isozyme MGmnp3 in Phlebia sp. strain MG-60 [Kamei 2021]
Purification in Phlebia sp. MG-60: protoplasts from mycelia, native and recombinant extracellular enzyme from mycelia by filtration, addition of PEG, and anion exchange chromatography (elution with succinate), and ultrafiltration [Kamei 2021]
Names used in Phlebia sp. MG-60: MGmn2 [Kamei 2021]; MGmnp1 [Kamei 2021]; MGmnp3 [Kamei 2021]; MnP [Kamei 2021]

References:
[Wariishi 1992] Wariishi, H.; Valli, K.; Gold, M.H. Manganese(II) oxidation by manganese peroxidase from the basidiomycete Phanerochaete chrysosporium. Kinetic mechanism and role of chelators (1992), J. Biol. Chem., 267, 23688-23695.
[Tuor 1992] Tuor, U.; Wariishi, H.; Schoemaker, H.E.; Gold, M.H. Oxidation of phenolic arylglycerol beta-aryl ether lignin model compounds by manganese peroxidase from Phanerochaete chrysosporium: oxidative cleavage of an alpha-carbonyl model compound (1992), Biochemistry, 31, 4986-4995.
[Harris 1991] Harris, R.Z.; Wariishi, H.; Gold, M.H.; Ortiz de Montellano, P.R. The catalytic site of manganese peroxidase. Regiospecific addition of sodium azide and alkylhydrazines to the heme group (1991), J. Biol. Chem., 266, 8751-8758.
[Wariishi 1989b] Wariishi, H.; Valli, K.; Renganathan, V.; Gold, M.H. Thiol-mediated oxidation of nonphenolic lignin model compounds by manganese peroxidase of Phanerochaete chrysosporium (1989), J. Biol. Chem., 264, 14185-14191.
[Gold 1988] Gold, M.H.; Glenn, J.K. Manganese peroxidase from Phanerochaete chrysosporium (1988), Methods Enzymol., 161, 258-264.
[Gelpke 2000] Gelpke, M.D.S.; Youngs, H.L.; Gold, M.H. Role of arginine 177 in the MnII binding site of manganese peroxidase. Studies with R177D, R177E, R177N, and R177Q mutants (2000), Eur. J. Biochem., 267, 7038-7045.
[Steffen 2002] Steffen, K.T.; Hofrichter, M.; Hatakka, A. Purification and characterization of a manganese peroxidases from the litter-decomposing basidiomycetes Agrocybe praecox and Stropharia coronilla (2002), Enzyme Microb. Technol., 30, 550-555.
[Palma 2000] Palma, C.; Martinez, A.T.; Lema, J.M.; Martinez, M.J. Different fungal manganese-oxidizing peroxidases: A comparison between Bjerkandera sp. and Phanerochaete chrysosporium (2000), J. Biotechnol., 77, 235-245.
[Hofrichter 2002] Hofrichter, M. Review: Lignin conversion by manganese peroxidase (MnP) (2002), Enzyme Microb. Technol., 30, 454-466.
[Kishi 1997] Kishi, K.; Hildebrand, D.P.; Kusters-van Someren, M.; Gettemy, J.; Mauk, A.G.; Gold, M.H. Site-directed mutations at phenylalanine-190 of manganese peroxidase: Effects on stability, function, and coordination (1997), Biochemistry, 36, 4268-4277.
[Youngs 2000] Youngs, H.L.; Sundaramoorthy, M; Gold, M.H. Effects of cadmium on manganese peroxidase. Competitive inhibition of MnII oxidation and thermal stabilization of the enzyme (2000), Eur. J. Biochem., 267, 1761-1769.
[Steffen 2003] Steffen, K.T.; Hatakka, A.; Hofrichter, M. Degradation of benzo[a]pyrene by the litter-decomposing basidiomycete Stropharia coronilla: role of manganese peroxidase (2003), Appl. Environ. Microbiol., 69, 3957-3964.
[Cheng 2007] Cheng, X.; Jia, R.; Li, P.; Tu, S.; Zhu, Q.; Tang, W.; Li, X. Purification of a new manganese peroxidase of the white-rot fungus Schizophyllum sp. F17, and decolorization of azo dyes by the enzyme (2007), Enzyme Microb. Technol., 41, 258-264.
[Feijoo 2008] Feijoo, G.; Moreira, M.T.; Alvarez, P.; Lu-Chau, T.A.; Lema, J.M. Evaluation of the enzyme manganese peroxidase in an industrial sequence for the lignin oxidation and bleaching of eucalyptus kraft pulp (2008), J. Appl. Polym. Sci., 109, 1319-1327.
[Asgher 2013] Asgher, M.; Irshad, M.; Iqbal, H. Purification and characterization of novel manganese peroxidase from Schizophyllum commune IBL-06 (2013), Int. J. Agric. Biol., 15, 749-754.
[Kamei 2021] Kamei, I.; Tomitaka, N.; Motoda, T.; Yamasaki, Y. Isozyme selective homologous expression of recombinant manganese peroxidase of salt-tolerant white-rot fungus Phlebia sp. MG-60, and its salt-tolerance and thermostability (2021), J. Microbiol. Biotechnol., 32, 248-255 .
[Gaur 2018] Gaur, N.; Narasimhulu, K.; Pydisetty, Y. Biochemical and kinetic characterization of laccase and manganese peroxidase from novel Klebsiella pneumoniae strains and their application in bioethanol production (2018), RSC Adv., 8, 15044-15055 .
[Chowdhary 2019] Chowdhary, P.; Shukla, G.; Raj, G.; Ferreira, L.; Bharagava, R. Microbial manganese peroxidase a ligninolytic enzyme and its ample opportunities in research (2019), SN Appl. Sci., 1, 45 .
[Kumar 2018] Kumar, V.; Chandra, R. Characterisation of manganese peroxidase and laccase producing bacteria capable for degradation of sucrose glutamic acid-Maillard reaction products at different nutritional and environmental conditions (2018), World J. Microbiol. Biotechnol., 34, 32 .